Transcription factor: POU5F1 (POU class 5 homeobox 1)
Species: Homo sapiens
Database: CollecTRI
Content: signed transcription factor to target gene interactions collected from curated and text-mined resources

Activated targets (42):
- BIRC5 (baculoviral IAP repeat containing 5): ExTRI, GEREDB, NTNU curated, Pavlidis2021; PMID 17932422, 23185410, 23433354
- CCND1 (cyclin D1): ExTRI, NTNU curated, Pavlidis2021; PMID 23433354, 25128069
- CCNF (cyclin F): ExTRI, NTNU curated; PMID 23307555
- CDH1 (cadherin 1): ExTRI, NTNU curated; PMID 21798248
- CRIPTO (cripto, EGF-CFC family member): ExTRI, GEREDB, NTNU curated, SIGNOR, TRRUST; PMID 16846370, 17068183, 20549704, 21083502
- DNMT1 (DNA methyltransferase 1): Pavlidis2021, SIGNOR; PMID 22795133, 30140294
- DPPA4 (developmental pluripotency associated 4): ExTRI, NTNU curated, SIGNOR; PMID 16846370, 17068183, 18366076
- E2F3 (E2F transcription factor 3): Pavlidis2021; PMID 25727014
- EED (embryonic ectoderm development): NTNU curated; PMID 18201968
- FBXO15 (F-box protein 15): ExTRI, NTNU curated, Pavlidis2021; PMID 12665572, 15557334
- FGF4 (fibroblast growth factor 4): ExTRI, GEREDB, NTNU curated, Pavlidis2021, TFactS, TRRUST; PMID 10801796, 12488456, 12514105, 12841847, 16077994, 1723621, 17564582, 18676852, 23747191, 7590241, 8143853, 9046041 and 1 more
- IGF2-AS (IGF2 antisense RNA): Pavlidis2021; PMID 28615056
- ITGA6 (integrin subunit alpha 6): TRRUST; PMID 22311737
- JADE1 (jade family PHD finger 1): NTNU curated; PMID 20505756
- KDM3A (lysine demethylase 3A): ExTRI, NTNU curated; PMID 17938240
- KDM4C (lysine demethylase 4C): ExTRI, NTNU curated; PMID 17938240
- LEFTY1 (left-right determination factor 1): ExTRI, GEREDB, NTNU curated, Pavlidis2021, SIGNOR, TRRUST; PMID 16954384, 17068183
- LEFTY2 (left-right determination factor 2): ExTRI, NTNU curated, SIGNOR; PMID 17068183
- MEIS1 (Meis homeobox 1): ExTRI, NTNU curated; PMID 23451132
- MESP1 (mesoderm posterior bHLH transcription factor 1): ExTRI, NTNU curated, Pavlidis2021; PMID 23417899
- MMP13 (matrix metallopeptidase 13): GEREDB; PMID 18676852
- MMP2 (matrix metallopeptidase 2): ExTRI, GEREDB, NTNU curated; PMID 18676852, 24386189
- MMP9 (matrix metallopeptidase 9): GEREDB; PMID 18676852
- NANOG (Nanog homeobox): ExTRI, NTNU curated, Pavlidis2021, SIGNOR, TFactS, TRRUST; PMID 15860457, 17068183, 17272500, 18338330, 18537119, 18662995, 18687992, 19522013, 20505756, 22745796
- NR0B1 (nuclear receptor subfamily 0 group B member 1): ExTRI, GEREDB, NTNU curated, Pavlidis2021; PMID 18471437
- PDGFRA (platelet derived growth factor receptor alpha): ExTRI, NTNU curated, Pavlidis2021; PMID 8662786
- PHC1 (polyhomeotic homolog 1): ExTRI, NTNU curated; PMID 20505756
- POU5F1 (POU class 5 homeobox 1): ExTRI, NTNU curated, Pavlidis2021, TFactS; PMID 15557334, 15988017, 16790525, 17324942, 20505756
- PPP1R8 (protein phosphatase 1 regulatory subunit 8): ExTRI, NTNU curated; PMID 23307555
- SALL4 (spalt like transcription factor 4): Pavlidis2021; PMID 25851587
- SOX2 (SRY-box transcription factor 2): ExTRI, NTNU curated, Pavlidis2021, SIGNOR, TFactS, TRRUST; PMID 12136102, 15988017, 17068183, 17324942, 20505756
- SPP1 (secreted phosphoprotein 1): ExTRI, GEREDB, NTNU curated, TFactS, TRRUST; PMID 11891324, 9649510
- SRA1 (steroid receptor RNA activator 1): Pavlidis2021; PMID 28615056
- TCL1A (TCL1 family AKT coactivator A): ExTRI, NTNU curated; PMID 17183653
- TET1 (tet methylcytosine dioxygenase 1): Pavlidis2021; PMID 23254757
- TET2 (tet methylcytosine dioxygenase 2): ExTRI, NTNU curated, Pavlidis2021; PMID 23254757
- THY1 (Thy-1 cell surface antigen): ExTRI, NTNU curated, SIGNOR, TRRUST; PMID 17068183
- TUG1 (taurine up-regulated 1): Pavlidis2021; PMID 28615056
- USP44 (ubiquitin specific peptidase 44): ExTRI, NTNU curated; PMID 20505756
- UTF1 (undifferentiated embryonic cell transcription factor 1): ExTRI, GEREDB, NTNU curated, Pavlidis2021, TFactS; PMID 10409735, 12615074, 15923625
- ZFP42 (ZFP42 zinc finger protein): ExTRI, NTNU curated, Pavlidis2021, SIGNOR, TRRUST; PMID 16714766, 17068183, 7945330, 9528758
- ZSCAN10 (zinc finger and SCAN domain containing 10): Pavlidis2021; PMID 17344211

Repressed targets (30):
- ACTG2 (actin gamma 2, smooth muscle): ExTRI, NTNU curated; PMID 21798248
- AFP (alpha fetoprotein): Pavlidis2021; PMID 14990861
- AHR (aryl hydrocarbon receptor): ExTRI, NTNU curated; PMID 24316986
- BMP4 (bone morphogenetic protein 4): ExTRI, NTNU curated, SIGNOR, TRRUST; PMID 17068183
- BRCA1 (BRCA1 DNA repair associated): ExTRI, NTNU curated; PMID 12841847
- CDKN1A (cyclin dependent kinase inhibitor 1A): ExTRI, NTNU curated, Pavlidis2021, SIGNOR, TRRUST; PMID 19968627, 22480685
- CDKN2A (cyclin dependent kinase inhibitor 2A): ExTRI, NTNU curated; PMID 23554223
- CDX2 (caudal type homeobox 2): ExTRI, GEREDB, NTNU curated, Pavlidis2021, SIGNOR, TRRUST; PMID 14990861, 17068183, 23743205
- CGA (glycoprotein hormones, alpha polypeptide): ExTRI, NTNU curated; PMID 22446105, 9328347
- CGB8 (chorionic gonadotropin subunit beta 8): ExTRI, GEREDB, NTNU curated; PMID 8663260, 9328347
- DKK1 (dickkopf Wnt signaling pathway inhibitor 1): ExTRI, NTNU curated, SIGNOR, TRRUST; PMID 17068183
- DLX5 (distal-less homeobox 5): NTNU curated, SIGNOR, TRRUST; PMID 17068183
- EOMES (eomesodermin): NTNU curated, SIGNOR, TRRUST; PMID 17068183
- FOXA1 (forkhead box A1): ExTRI, GEREDB, NTNU curated; PMID 11891324
- FOXA2 (forkhead box A2): ExTRI, GEREDB, NTNU curated, SIGNOR; PMID 11891324, 22795133
- GATA4 (GATA binding protein 4): SIGNOR; PMID 22795133
- GATA6 (GATA binding protein 6): NTNU curated, Pavlidis2021, SIGNOR, TRRUST; PMID 14990861, 17068183, 22795133
- HLX (H2.0 like homeobox): NTNU curated, SIGNOR, TRRUST; PMID 17068183
- ID2 (inhibitor of DNA binding 2): NTNU curated, SIGNOR, TRRUST; PMID 17068183
- MIR145 (microRNA 145): ExTRI, NTNU curated; PMID 19409607
- MYOD1 (myogenic differentiation 1): ExTRI, NTNU curated, Pavlidis2021; PMID 21425413, 22153073
- NES (nestin): GEREDB; PMID 20613634
- PAX6 (paired box 6): SIGNOR; PMID 22795133
- SLC22A3 (solute carrier family 22 member 3): GEREDB; PMID 17988657
- SOX17 (SRY-box transcription factor 17): ExTRI, IntAct, NTNU curated, SIGNOR; PMID 19736317, 22795133
- STK40 (serine/threonine kinase 40): Pavlidis2021; PMID 20080709
- TBX18 (T-box transcription factor 18): NTNU curated, SIGNOR, TRRUST; PMID 17068183
- TBXT (T-box transcription factor T): TRRUST; PMID 17068183
- TYR (tyrosinase): NTNU curated; PMID 7478537
- WNT3 (Wnt family member 3): ExTRI, NTNU curated; PMID 21083502

Targets with no sign in the literature, counted as activated by default (23):
- L1TD1 (LINE1 type transposase domain containing 1): TRRUST; PMID 22162396
- CNTF (ciliary neurotrophic factor): NTNU curated; PMID 16684879
- SP5 (Sp5 transcription factor): NTNU curated; PMID 21083502
- GJA1 (gap junction protein alpha 1): ExTRI, NTNU curated; PMID 16846370
- PPP1CC (protein phosphatase 1 catalytic subunit gamma): ExTRI; PMID 23307555
- CXCR4 (C-X-C motif chemokine receptor 4): ExTRI, NTNU curated; PMID 20043076
- HES3 (hes family bHLH transcription factor 3): ExTRI, NTNU curated; PMID 17611704
- SLC2A3 (solute carrier family 2 member 3): ExTRI, NTNU curated; PMID 9140067
- TERF1 (telomeric repeat binding factor 1): ExTRI, NTNU curated; PMID 23735977
- FGF8 (fibroblast growth factor 8): ExTRI, NTNU curated; PMID 21083502, 21621531
- GADD45A (growth arrest and DNA damage inducible alpha): TRRUST; PMID 11704867
- CCN2 (cellular communication network factor 2): ExTRI; PMID 23687336
- TOR1AIP2 (torsin 1A interacting protein 2): NTNU curated; PMID 22871540
- PRKN (parkin RBR E3 ubiquitin protein ligase): ExTRI; PMID 19997087
- RLIM (ring finger protein, LIM domain interacting): ExTRI, NTNU curated; PMID 21544581
- ZIC3 (Zic family zinc finger 3): GEREDB; PMID 17267691
- DDC (dopa decarboxylase): TRRUST; PMID 9602135
- SEMA6A (semaphorin 6A): TRRUST; PMID 17671748
- HSPD1 (heat shock protein family D (Hsp60) member 1): ExTRI, NTNU curated; PMID 21995449
- ESRG (embryonic stem cell related): ExTRI, NTNU curated; PMID 17803967
- HES6 (hes family bHLH transcription factor 6): ExTRI, NTNU curated; PMID 17611704
- JMJD1C (jumonji domain containing 1C): ExTRI, GEREDB, NTNU curated; PMID 17549425
- AKT1 (AKT serine/threonine kinase 1): ExTRI, GEREDB, NTNU curated, SIGNOR; PMID 20683952, 23041284
